# Ursocholate
KEGG compound C17644
Also called: Ursocholic acid; 3alpha,7beta,12alpha-Trihydroxy-5beta-cholan-24-oic acid; 3alpha,7beta,12alpha-Trihydroxy-5beta-cholanic acid; 7beta-Hydroxyisocholic acid; 7-Epicholic acid

## Properties
- Formula: C24H40O5
- Exact mass: 408.2876
- Mol weight: 408.57

## Pathways
- Secondary bile acid biosynthesis (map00121)

## Classification
- Lipids > ST  Sterol lipids > ST04 Bile acids and derivatives > ST0401 C24 bile acids, alcohols, and derivatives

## Cross-references
- CAS: 2955-27-3
- PubChem: 96023988
- ChEBI: 81240
- LIPIDMAPS: LMST04010088
- NIKKAJI: J363.683F
